resiniferatoxin
Oryctolagus cuniculus, Comparative Toxicogenomics Database, MeSH C024353

Resiniferatoxin results in decreased activity of protein:
- KNG1 (PMID 1381678)

Interactions in context:
- KNG1 protein results in decreased activity of resiniferatoxin (PMID 1381678)
